Curated chemical-gene interactions, Comparative Toxicogenomics Database
Organism: Homo sapiens

The compound results in increased expression of mRNA:
- ATF3, CXCL8, GCLM (PMID 27965148)
- CFL1, HSPB1, SOD1 (PMID 21469165)

The compound results in increased expression of protein:
- CFL1 (PMID 21469165)

The compound results in decreased expression of protein:
- SOD1 (PMID 21469165)

Interactions in context:
- the compound results in decreased expression of and affects the localization of HSPB1 protein (PMID 21469165)
- the compound results in increased expression of and results in increased secretion of IL1A protein (PMID 21469165)

Effects on cell and tissue processes:
- the compound results in increased positive regulation of protein import into nucleus, in Foreskin, Skin, Keratinocytes, Cells, Cultured (PMID 21469165)
- [the compound results in increased positive regulation of protein import into nucleus] which affects the localization of HSPB1 protein, in Foreskin, Skin, Keratinocytes, Cells, Cultured (PMID 21469165)

Compound: undecylenic acid (MeSH C538763)
